Relations of Homo sapiens CKB in Recon X, through Pathway Commons
The pairs below are inferred automatically from reactions and complexes. Any citations are for those, not for the pair itself.

CKB catalyses a step that follows the step catalysed by GAMT [PMID 2001229, 2324105, 2883200, 2914937, 3034271, 4524644 and 7 more]; SLC6A8 [PMID 2324105, 2883200, 2914937, 3034271, 4524644, 7410371 and 9 more].
CKB catalyses a step that precedes the step catalysed by GAMT [PMID 2001229, 2883200, 3034271]; SLC6A8 [PMID 2883200, 3034271, 12719981].
CKB controls consumption of N-phosphocreatinate(2-) [PMID 2883200, 3034271]; creatine [PMID 2883200, 3034271].
CKB controls production of N-phosphocreatinate(2-) [PMID 2324105, 2883200, 2914937, 3034271, 4524644, 7410371 and 5 more]; creatine [PMID 2883200, 3034271].